FITM1 (Homo sapiens): relations recorded in Comparative Toxicogenomics Database

FITM1 is affected by 17beta-estradiol [PMID 31614463, 32145629]; Licochalcone B [PMID 33647349]; N(alpha)-methyl-L-tryptophan [PMID 31054353]; O-methyleugenol [PMID 32234424]; all-trans-retinoic acid [PMID 33167477]; aristolochic acid A [PMID 33212167]; atrazine [PMID 22378314]; benzo[a]pyrene [PMID 22228805, 27901495, 32234424]; clothianidin [PMID 31626844]; doxorubicin [PMID 29803840, 30031762]; paracetamol [PMID 22230336]; sunitinib [PMID 31533062]; triclosan [PMID 30510588].